# ATPase family AAA domain-containing protein 1 (ATAD1, UniProt Q8NBU5)

Organism: Homo sapiens
EC: 3.6.1.3

## Function
ATPase that plays a critical role in regulating the surface expression of AMPA receptors (AMPAR), thereby regulating synaptic plasticity and learning and memory. Required for NMDA-stimulated AMPAR internalization and inhibition of GRIA1 and GRIA2 recycling back to the plasma membrane; these activities are ATPase-dependent (By similarity).

## Reactions catalysed
Adenosine triphosphate + Water => Adenosine diphosphate + Phosphoric acid